A human disease entry

[Genes]
- AMPD1 (adenosine monophosphate deaminase 1)
- AMPD3 (adenosine monophosphate deaminase 3)

[Pathways]
- Purine metabolism (hsa00230)

Name of this disease: AMP deaminase deficiency
KEGG disease H02237
Category: Inherited metabolic disorder

AMP deaminase is widely distributed in various mammalian cells and tissue-specific isozymes were found. Muscle specific AMP deaminase is also known as myoadenylate deaminase (MAD). MAD deficiency (MADD) was discovered in patients with muscle weakness and cramping after exercise, and the mutations in AMP deaminase gene (AMPD1) have been identified. Although a point mutation on the human erythrocyte AMPD3 has also been identified, erythrocyte AMP deaminase deficiency was clinically asymptomatic.

[Subgroups]
- Myoadenylate deaminase deficiency
- Erythrocytic AMP deaminase deficiency

[Classification]
- Human diseases in ICD-11 classification > 05 Endocrine, nutritional or metabolic diseases > Metabolic disorders > Inborn errors of metabolism > 5C55  Inborn errors of purine, pyrimidine or nucleotide metabolism

[Cross-references]
- ICD-11: 5C55.0Y
- MeSH: C538234 C567878
- OMIM: 615511 612874

[References]
- Abe M et al. Myoadenylate deaminase deficiency with progressive muscle weakness and atrophy caused by new missense mutations in AMPD1 gene: case report in a Japanese patient. Neuromuscul Disord 10:472-7 (2000) doi:10.1016/S0960-8966(00)00127-9
- Yamada Y et al. A point mutation responsible for human erythrocyte AMP deaminase deficiency. Hum Mol Genet 3:331-4 (1994) PMID:8004104
